STAT5 is required for differentiation of luminal progenitor cells into alveolar cells
Signal transducer and activator of transcription 5 as a key signaling pathway in normal mammary gland developmental biology and breast cancer. Priscilla A Furth, et al. Breast Cancer Res. 2011;13(5):220-220. PMC3262193, Figure 5

STAT5 is required for differentiation of luminal progenitor cells into alveolar cells. STAT5 activation mediates alveolar cell fate commitment and proliferation that leads to lactational differentiation. Mammary stem cells give rise to progenitor cells that differentiate into ductal or luminal progenitor cells. ELF5 induces differentiation of luminal progenitor cells into alveolar cells downstream of prolactin signaling. Cell types illustrated in pink exhibit STAT5 activation. ELF5, E74-like factor 5 (ets domain transcription factor); PRL, prolactin; STAT5, signal transducer and activator of transcription 5.

Automatic matches of the figure's words to Homo sapiens gene names (unchecked): STAT5B, PRL, STAT5A, ELF5
